Pentamethoxylated flavone from Glycosmis ovoidea promotes apoptosis through the intrinsic pathway and inhibits migration of MCF-7 breast cancer cells
A pentamethoxylated flavone from Glycosmis ovoidea promotes apoptosis through the intrinsic pathway and inhibits migration of MCF-7 breast cancer cells. Gerardo D. Anaya-Eugenio, et al. Phytother Res. ;35(3):1634-1645. PMC8005457, F7

Diagram of the proposed molecular mechanism of action of PMF-induced intrinsic apoptosis in human MCF-7 breast cancer cells. In the mitochondria, PMF induces the loss of MMP, inhibits BCL-2 protein levels, and increases BAX and Cyt c, which correlates with overproduction of ROS, expression and activity of caspases and upregulation of PARP-1. PMF also increases protein levels of p53 and p21, resulting in G1 phase cell cycle arrest. Also, PMF inhibits protein expression of the NF-κB p65 subunit and this could be related to the inhibition of cell migration.

Text mining of the figure suggests these Homo sapiens genes: BCL2, BAX, PARP1
